Curated chemical-gene interactions, Comparative Toxicogenomics Database
Organism: Cricetinae

The compound results in increased phosphorylation of protein:
- AKT1 (PMID 16731823)

Interactions in context:
- Acetylcysteine inhibits the reaction [the compound results in increased phosphorylation of AKT1 protein] (PMID 16731823)

Compound: Methylmercury Compounds (MeSH D008767)
